Ortholog: heparosan-N-sulfate-glucuronate 5-epimerase
KEGG ortholog K01793
Symbol: GLCE
EC: 5.1.3.17

## Reactions catalysed
- Heparosan-N-sulfate D-glucuronate <=> Heparosan-N-sulfate L-iduronate (R04389)

## Pathways
- Glycosaminoglycan biosynthesis - heparan sulfate / heparin (map00534)
- Metabolic pathways (map01100)

## Modules
- Glycosaminoglycan biosynthesis, heparan sulfate backbone (M00059)

## Functional classification
- Enzymes > 5. Isomerases > 5.1  Racemases and epimerases > 5.1.3  Acting on carbohydrates and derivatives > 5.1.3.17  heparosan-N-sulfate-glucuronate 5-epimerase

## Genes in model organisms
- Homo sapiens (human): GLCE
- Mus musculus (house mouse): Glce
- Drosophila melanogaster (fruit fly): Hsepi
- Caenorhabditis elegans (nematode): hse-5
- Rattus norvegicus (rat): Glce
- Danio rerio (zebrafish): glceb, glcea

## Cross-references
- GO: 0047464

## References
- Li JP et al. Characterization of the D-glucuronyl C5-epimerase involved in the biosynthesis of heparin and heparan sulfate. J Biol Chem 276:20069-77 (2001) doi:10.1074/jbc.M011783200
